4-pentenoic acid
Homo sapiens, Comparative Toxicogenomics Database, MeSH C009785

Effects on cell and tissue processes:
- 4-pentenoic acid affects triglyceride metabolic process, in Hepatocytes, Cell Line, Transformed (PMID 34778935)
- [4-pentenoic acid affects triglyceride metabolic process] which results in increased abundance of Triglycerides, in Hepatocytes, Cell Line, Transformed (PMID 34778935)
